Candidate Homo sapiens genes, from OCR of the figure and alias matching: DDR2, ATR, TP53BP1, TERF1, DDR1, CHEK1, ENG

Caption: Model used in this study. TRF1 loss yields dysfunctional/uncapped telomeres that are marked with γ-H2AX foci. Dysfunctional telomeres elicit a DNA damage response (DDR) by activation of upstream kinases, DNA protein kinase, ATM, and ataxia telangiectasia and Rad3 related (ATR) that leads to a p53–p21-mediated cell cycle arrest until the damage is repaired. Activation of either the classical or alternative nonhomologous end-joining (C-NHEJ or A-NHEJ, respectively) repair pathways results in end to end fusions. The joining of dysfunctional telomeres results in the abolishment of the DNA damage signal by reducing the number of exposed chromosome ends and, thereby, can be considered as a temporal healing of the damage at least until the following mitosis, in which fused chromosomes will lead to further DSBs. In 53BP1-deficient cells with an impaired C-NHEJ pathway, the DNA damage signal associated with dysfunctional telomeres persists. Absence of 53BP1 at dysfunctional telomeres facilitates resection of telomeric DNA that gets coated by RPA enhancing ATR–CHK1 activation that further amplifies the DDR signaling, leading to an accelerated G2 arrest and eventual cell death. Moreover, resected telomeres act as substrates for the HR machinery, resulting in a higher incidence of inter- and intrachromosomal telomeric recombination events that impact telomere length changes. As a consequence, mice doubly deficient for TRF1 and 53BP1 in skin accumulate telomeric DNA damage more rapidly than TRF1 single knockout, severely blocking skin morphogenesis early during embryonic development.
Paper: 53BP1 deficiency combined with telomere dysfunction activates ATR-dependent DNA damage response. Paula Martínez, et al. J Cell Biol. 2012 Apr 16;197(2):283-300. PMC3328378, F10
Pathway figure: Model used in this study
